Automatic matches of the figure's words to Homo sapiens gene names (unchecked): CIDEA, PDE3B, FOXO4, IDE, SCD, INS, STK3, ESR1, SREBF1, AR, AGO2, LMNA, TNFSF12, DICER1, MEF2C, SGCA

Caption: Differentially expressed miRs, comparing medulloblastoma with normal cerebellum tissue, revealing the network of ‘Cell death and Survival, Gastrointestinal Disease, Hepatic System Disease’ with an Ingenuity Pathway Analysis score of 9, focusing on four miR molecules. miR, microRNA.
Paper: Comprehensive analysis of a microRNA expression profile in pediatric medulloblastoma. Junqiang Dai, et al. Mol Med Rep. 2017 Jun;15(6):4109-4115. PMC5436210, F3
Pathway figure: Comprehensive analysis of a microRNA expression profile in pediatric medulloblastoma.
